dimethyl diselenide (cpd23188) in ModelSEED biochemistry

formula C2H6Se2, charge 0, mass 188.0; SMILES C[Se][Se]C; InChIKey VLXBWPOEOIIREY-UHFFFAOYSA-N

Synonyms: dimethyldiselenide; methyl diselenide

MetaCyc CPD-12006

Formed in:
- 2 Methaneselenol + Acceptor <=> dimethyl diselenide + Donor-H2 (rxn58733)
Consumed in:
- dimethyl diselenide => Selenocysteine (rxn21338)
- dimethyl diselenide => Se-Methylselenocysteine (rxn21363)